Diagram summarizing our findings
14-3-3γ Regulates Lipopolysaccharide-Induced Inflammatory Responses and Lactation in Dairy Cow Mammary Epithelial Cells by Inhibiting NF-κB and MAPKs and Up-Regulating mTOR Signaling. Lixin Liu, et al. Int J Mol Sci. 2015 Jul;16(7):16622-16641. PMC4519969, F10

Diagram summarizing our findings. 14-3-3γ may have a beneficial effect in depressing LPS-induced inflammatory response in DCMECs through inhibiting NF-κB and MAPKs and up-regulating mTOR signaling pathway. Green arrows indicated that LPS get into the cell membrane; Blue arrows indicated that 14-3-3γ regulated genes expression; Black arrows indicated that change of genes expression had effects.
